A human disease entry

Drugs
* Human papillomavirus 9-valent vaccine, recombinant
* Methotrexate sodium
* Docetaxel
* Docetaxel
* Cetuximab
* Nivolumab
* Pembrolizumab (PD-L1 expressed)
* Pembrolizumab and berahyaluronidase alfa (express PD-L1)
* Hydroxyurea

Name of this disease: Head and neck cancer
KEGG disease H02420
Category: Cancer

Head and neck cancers are a heterogeneous collection of malignancies of the upper aerodigestive tract, salivary glands and thyroid. The most common type of cancer in the head and neck is squamous cell carcinoma. It mainly originates from the mucosal space, which extends from the skull base to the proximal esophagus. The head and neck region is subdivided in the oral cavity, pharynx and larynx. The pharyngeal space contains the nasopharynx, oropharynx and hypopharynx and includes the tonsils, the floor of the mouth and the soft palate. Although head and neck squamous cell carcinoma (HNSCC) is traditionally associated with smoking and alcohol drinking, a growing proportion of head and neck tumors, mainly of the oropharynx, are associated with human papilloma virus (HPV).

Parent group
* Solid tumor

Subgroups
* Oral cancer
* Salivary gland cancer
* Oropharyngeal cancer
* Laryngeal cancer
* Tonsillar cancer

Classification
* Human diseases in ICD-11 classification > 02 Neoplasms > Malignant neoplasms, except primary neoplasms of lymphoid, haematopoietic, central nervous system or related tissues > Malignant neoplasms, stated or presumed to be primary, of specified sites, except of lymphoid, haematopoietic, central nervous system or related tissues > Malignant neoplasms of lip, oral cavity or pharynx > 2B68  Malignant neoplasms of submandibular or sublingual glands
* Human diseases in ICD-11 classification > 02 Neoplasms > Malignant neoplasms, except primary neoplasms of lymphoid, haematopoietic, central nervous system or related tissues > Malignant neoplasms, stated or presumed to be primary, of specified sites, except of lymphoid, haematopoietic, central nervous system or related tissues > Malignant neoplasms of lip, oral cavity or pharynx > 2B69  Malignant neoplasms of tonsil
* Human diseases in ICD-11 classification > 02 Neoplasms > Malignant neoplasms, except primary neoplasms of lymphoid, haematopoietic, central nervous system or related tissues > Malignant neoplasms, stated or presumed to be primary, of specified sites, except of lymphoid, haematopoietic, central nervous system or related tissues > Malignant neoplasms of lip, oral cavity or pharynx > 2B6A  Malignant neoplasms of oropharynx
* Human diseases in ICD-11 classification > 02 Neoplasms > Malignant neoplasms, except primary neoplasms of lymphoid, haematopoietic, central nervous system or related tissues > Malignant neoplasms, stated or presumed to be primary, of specified sites, except of lymphoid, haematopoietic, central nervous system or related tissues > Malignant neoplasms of lip, oral cavity or pharynx > 2B6E  Malignant neoplasms of other or ill-defined sites in the lip, oral cavity or pharynx
* Human diseases in ICD-11 classification > 02 Neoplasms > Malignant neoplasms, except primary neoplasms of lymphoid, haematopoietic, central nervous system or related tissues > Malignant neoplasms, stated or presumed to be primary, of specified sites, except of lymphoid, haematopoietic, central nervous system or related tissues > Malignant neoplasms of middle ear, respiratory or intrathoracic organs > 2C23  Malignant neoplasms of larynx

Cross-references
* ICD-11: 2B6E.Z 2B68.Z 2B6A.Z 2B69.0 2C23
* MeSH: D000077195

References
* Sadick M et al. Current oncologic concepts and emerging techniques for imaging of head and neck squamous cell cancer. GMS Curr Top Otorhinolaryngol Head Neck Surg 11:Doc08 (2012) doi:10.3205/cto000090
* Economopoulou P et al. Diagnostic Tumor Markers in Head and Neck Squamous Cell Carcinoma (HNSCC) in the Clinical Setting. Front Oncol 9:827 (2019) doi:10.3389/fonc.2019.00827
